Sennosides (USP)
KEGG drug D02171
Also called: Pursennid (TN)

Properties
* Formula: C42H38O20
* Exact mass: 862.1956
* Mol weight: 862.74
* Source: Senna alexandrina
* Component: (Sennoside A | Sennoside A calcium), (Sennoside B | Sennoside B calcium)

Efficacy
* Laxative

Class
* Gastrointestinal agent
* DG01770  Laxative

Classification
* Anatomical Therapeutic Chemical (ATC) classification > A ALIMENTARY TRACT AND METABOLISM > A06 DRUGS FOR CONSTIPATION > A06A DRUGS FOR CONSTIPATION > A06AB Contact laxatives > A06AB06 Senna glycosides
* Therapeutic category of drugs in Japan > 2  Agents affecting individual organs > 23  Digestive organ agents > 235  Purgatives, clysters > 2354  Phytochemical agents
* Therapeutic category of drugs in Japan > 2  Agents affecting individual organs > 23  Digestive organ agents > 235  Purgatives, clysters > 2359  Others
* Classification of Japanese OTC drugs > Agents for digestive organs > 17 Cathartics
* Risk category of Japanese OTC drugs > Designated second-class OTC drugs > Inorganic and organic chemicals > Sennoside
* Risk category of Japanese OTC drugs > Second-class OTC drugs > Inorganic and organic chemicals > Sennoside
* Drug groups > Gastrointestinal agent > DG01770  Laxative
* Drug classes > Gastrointestinal agent > DG01770  Laxative

Comment
* senna leaf and cane
* mixture of Sennoside A and B calcium salt
* Therapeutic category: 2354 2359
* ATC code: A06AB06
* Product: D02171<JP>

Cross-references
* CAS: 517-43-1
* PubChem: 7849232
* ChEBI: 34974
* LigandBox: D02171
* NIKKAJI: J182.274H
